# H+/K+-exchanging ATPase subunit alpha
KEGG ortholog K01542
Symbol: ATP4A
EC: 7.2.2.19

Pathways:
  Oxidative phosphorylation (map00190)
  Metabolic pathways (map01100)
  Collecting duct acid secretion (map04966)
  Gastric acid secretion (map04971)

Functional classification:
  Enzymes > 7. Translocases > 7.2  Catalysing the translocation of inorganic cations > 7.2.2  Linked to the hydrolysis of a nucleoside triphosphate > 7.2.2.19  H+/K+-exchanging ATPase

Genes in model organisms:
  Homo sapiens (human): ATP4A
  Mus musculus (house mouse): Atp4a
  Rattus norvegicus (rat): Atp4a

Cross-references:
  GO: 0008900
  TC: 3.A.3.1.2

References:
  Maeda M et al. Human gastric (H+ + K+)-ATPase gene. Similarity to (Na+ + K+)-ATPase genes in exon/intron organization but difference in control region. J Biol Chem 265:9027-32 (1990) PMID:2160952
